Zranb1 (MGI:MGI:106441)
GO-CAM causal activity model. Organism: Mus musculus.

Other statements:
- Zranb1 (located in cytoplasm) [sequence orthology: GO_REF:0000008]
- Zranb1 (located in nucleus) [sequence orthology: GO_REF:0000008]